2-deoxy-D-ribose 1-phosphate degradation in Listeria monocytogenes serotype 4b (strain F2365)

Class: Carbohydrate degradation

Sub-pathway: D-glyceraldehyde 3-phosphate and acetaldehyde from 2-deoxy-alpha-D-ribose 1-phosphate
Step 1 of 2: Phosphopentomutase, gene deoB (LMOf2365_1984), UniProt Q71Y60, EC 5.4.2.7
  2-deoxy-alpha-D-ribose 1-phosphate = 2-deoxy-D-ribose 5-phosphate [RHEA:27658]
  alpha-D-ribose 1-phosphate = D-ribose 5-phosphate [RHEA:18793]
  Cofactors: Mn(2+)
  Location: Cytoplasm
  Evidence for the pathway: by sequence model
Step 2 of 2: Deoxyribose-phosphate aldolase, gene deoC (LMOf2365_2018), UniProt Q71Y27, EC 4.1.2.4
  2-deoxy-D-ribose 5-phosphate = D-glyceraldehyde 3-phosphate + acetaldehyde [RHEA:12821]
  Location: Cytoplasm
  Function: Catalyzes a reversible aldol reaction between acetaldehyde and D-glyceraldehyde 3-phosphate to generate 2-deoxy-D-ribose 5-phosphate.
  Evidence for the pathway: by sequence model
